A biochemical reaction

Equation
4-Carboxy-4-hydroxy-2-oxoadipate <=> (1E)-4-Oxobut-1-ene-1,2,4-tricarboxylate + H2O

Compounds
H2O (C00001, H2O)
4-Carboxy-4-hydroxy-2-oxoadipate (C04115, C7H8O8)
(1E)-4-Oxobut-1-ene-1,2,4-tricarboxylate (C04434, C7H6O7)

Substrate-product pairs
4-Carboxy-4-hydroxy-2-oxoadipate / (1E)-4-Oxobut-1-ene-1,2,4-tricarboxylate (RC00498)

Pathways
Benzoate degradation (map00362)
Metabolic pathways (map01100)
Microbial metabolism in diverse environments (map01120)

The reaction described above: 2-hydroxy-4-oxobutane-1,2,4-tricarboxylate 2,3-hydro-lyase
KEGG reaction R04478

Enzymes
4-oxalomesaconate hydratase (EC 4.2.1.83)

Orthologs
4-oxalmesaconate hydratase (ligJ, K10220)
4-oxalomesaconate hydratase (galB, K16515)
